Possible Homo sapiens genes, matched automatically to the figure's text: GPR101, EGFR, EGF

Caption: Mechanism of GnRH-(1–5) action in Ishikawa cells. The metabolite GnRH-(1–5) binds GPR101 to induce EGF release in a G protein-dependent mechanism. An increase in EGF release, likely via the cleavage of membrane-bound EGF, induces the phosphorylation of EGFR at the residues Y992, Y1045, and Y1068. Activation of the EGFR pathway in turn initiates signaling cascades important in the promotion of cell migration.
Paper: GnRH-(1–5) Transactivates EGFR in Ishikawa Human Endometrial Cells via an Orphan G Protein-Coupled Receptor. Madelaine Cho-Clark, et al. Mol Endocrinol. 2014 Jan;28(1):80-98. PMC5426651, F13
Pathway figure: Mechanism of GnRH-(1–5) action in Ishikawa cells
